MAP3K8 (Homo sapiens): relations recorded in NCI Pathway Interaction Database
These relations were computed from reaction records, so a cited paper may support only one of the underlying steps.

MAP3K8 controls phosphorylation of MAP2K1 [PMID 7731726, 7935374, 8131746, 8394352, 8621729, 8631303 and 110 more]; MAP2K4 [PMID 8131746, 8631303, 9487126, 9891069, 10521444, 17709378].